Organism: Salmonella paratyphi A (strain AKU_12601)

Sub-pathway: N-formimidoyl-L-glutamate from L-histidine
Step 1 of 3: Histidine ammonia-lyase, gene hutH (SSPA1829), UniProt B5BC34, EC 4.3.1.3
  L-histidine = trans-urocanate + NH4(+) [RHEA:21232]
  Location: Cytoplasm
  Evidence for the pathway: by sequence model
Step 3 of 3: Imidazolonepropionase, gene hutI (SSPA1832), UniProt B5BC37, EC 3.5.2.7
  4-imidazolone-5-propanoate + H2O = N-formimidoyl-L-glutamate [RHEA:23660]
  Cofactors: Zn(2+), Fe(3+)
  Location: Cytoplasm
  Function: Catalyzes the hydrolytic cleavage of the carbon-nitrogen bond in imidazolone-5-propanoate to yield N-formimidoyl-L-glutamate. It is the third step in the universal histidine degradation pathway.
  Evidence for the pathway: by sequence model

Sub-pathway: L-glutamate from N-formimidoyl-L-glutamate (hydrolase route)
Step 1 of 1: Formimidoylglutamase, gene hutG (SSPA1831), UniProt B5BC36, EC 3.5.3.8
  N-formimidoyl-L-glutamate + H2O = formamide + L-glutamate [RHEA:22492]
  Cofactors: Mn(2+)
  Evidence for the pathway: by sequence model

Pathway: L-histidine degradation into L-glutamate (amino-acid degradation) in Salmonella paratyphi A (strain AKU_12601).
